A drug

[Properties]
* Source: Curcuma longa
* Component: Curcumin, Turmerone, Dehydroturmerone, Zingiberene, D-alpha-Phellandrene, p-Hydroxycinnamoyl-feruloyl-methane, p-p'-Dihydroxxycinnamoyl-methane

[Efficacy]
* Choleretic, Hepatoprotectant

The drug described above: Termeric (JP18)
KEGG drug D06695
Also called: Powdered termeric (JP18); Turmeric rhizome

[Classification]
* Therapeutic category of drugs in Japan > 5  Crude drugs and Chinese medicine formulations > 51  Crude drugs > 510  Crude drugs > 5100  Crude drugs
* Classification of Japanese OTC drugs > Agents for digestive organs > 11 Stomachics
* Classification of Japanese OTC drugs > Drugs for women > 49 Drugs for women's health
* Risk category of Japanese OTC drugs > Third-class OTC drugs > Crude drugs > Termeric
* Traditional Chinese Medicine in Japan > Crude drugs > Drugs for Qi > Drugs for regulating Qi
* Traditional Chinese Medicine in Japan > Crude drugs > Drugs for blood > Drugs for removing blood stasis
* Traditional Chinese Medicine in Japan > Crude drugs > Drugs for external use > Drugs for external use
* Crude drugs > Monocot plants > Zingiberaceae (ginger family)
* Drugs listed in the Japanese Pharmacopoeia > Crude drugs

[Comment]
* Zingiberaceae (ginger family) Curcuma longa rhizome
* Major component: Curcumin
* Therapeutic category: 5100
* Product: D06695<JP>

[Cross-references]
* PubChem: 47208346
